EC 2.4.1.66: procollagen glucosyltransferase (BRENDA) (part 3 of 3)
Reaction: UDP-glucose + (2S,5R)-5-O-(beta-D-galactosyl)-5-hydroxy-L-lysine-[procollagen] = UDP + (2S,5R)-5-O-[alpha-D-glucosyl-(1->2)-beta-D-galactosyl]-5-hydroxy-L-lysine-[procollagen]

Temperature optimum:
- 37 °C (assay at); Gallus gallus, Cavia porcellus, Homo sapiens, Bos taurus [Kivirikko 1982, Carnicero 1981, Myllylä 1975, Bosmann 1968, Myllylä 1976, Henkel 1975, Myllylä 1979, Anttinen 1976, Barber 1971, Smith 1977]
- 37 °C (skin enzyme, optimum); Cavia porcellus [Bosmann 1968]

pI:
- 6.1 (calculated from amino acid sequence); Takifugu rubripes [Tsukamoto 2013]

Thermal stability:
- 20 °C (10% loss of activity within 18 h, soluble enzyme, after DEAE-ion exchange chromatography); Homo sapiens [Smith 1977]
- 58 °C (denaturation at); Bos taurus [Henkel 1975]

Stability:
- bovine serum albumin, final concentration of 0.1%, enhances stability; Homo sapiens [Leunis 1980]
- chromatography on Biogel A-1.5M decreases stability; Homo sapiens [Smith 1977]
- concentrated enzyme, above 0.2 mg/ml, loses most of the activity; Gallus gallus [Kivirikko 1982, Myllylä 1977]
- extremely stable to freezing, -40°C, and thawing cycles, soluble enzyme; Homo sapiens [Smith 1977]
- loses activity during purification mostly due to inactivation; Gallus gallus [Anttinen 1978]
- stable in crude tissue extracts; Gallus gallus, Cavia porcellus, Homo sapiens, Rattus norvegicus, Bos taurus [Kivirikko 1982]
- stable to repeated thawing and freezing, human liver or serum enzyme; Homo sapiens [Kivirikko 1982]

Storage:
- -20°C, enzyme concentration 0.1 mg/ml, several months, 33% loss of activity; Gallus gallus [Kivirikko 1982, Myllylä 1977]
- -40°C, membrane-preparation, 1-2 months, stable; Homo sapiens [Smith 1977]
- -40°C, soluble enzyme after Biogel A-1.5M chromatography, 2-4 weeks, stable; Homo sapiens [Smith 1977]
- 4°C, 0.1 M Tris-buffer, pH 7.2, 0.2 M NaCl, 1 week, 10% loss of activity; Bos taurus [Henkel 1975]
- 4°C, dilute enzyme solution, 1 week, more than 50% loss of activity; Gallus gallus [Myllylä 1976]
- 4°C, enzyme concentration 0.1 mg/ml, 1 week, 33% loss of activity; Gallus gallus [Kivirikko 1982, Myllylä 1977]
- frozen, concentrated purified enzyme solution, little loss of activity; Gallus gallus [Myllylä 1976]
- room temperature, soluble enzyme after DEAE-cellulose column, 18 h, 10% loss of activity; Homo sapiens [Smith 1977]

Crystal structure:
- sitting drop vapor diffusion method, crystal structures of full-length human LH3 in complex with cofactors and donor substrates provide a molecular understanding of the biochemical knowledge underlying the multiple functions of this enzyme; Homo sapiens [Scietti 2018]
- structures of full-length human LH3 in complex with cofactors and donor substrates. LH3 has three domains encompassing multiple catalytic sites and forms elongated tail-to-tail dimers showing two distinct catalytic sites at the N- and C-terminal boundaries of each monomer. The glycosyltransferase domain displays distinguishing features compared to other known glycosyltransferases. Known disease-related mutations map in close proximity to the catalytic sites; Homo sapiens [Scietti 2018]

Cloning:
- a single gene codes for LH, GGT and GT activities; Homo sapiens [Wang 2002b]
- cDNA sequence of GGT/LH3; Homo sapiens [Wang 2002a]
- expressed in MDCK, COS-7 and HT-1080 cells; Homo sapiens [Wang 2012]
- expressed in MEF cells; Homo sapiens [Risteli 2014]
- expression from HeLa cell lines and from transient HEK293 cells; Homo sapiens [Scietti 2018]
- full-length LH3 and the N-terminal 30 kDa fragment A with GGT activity is cloned, sequenced and expressed in High Five insect cells; Homo sapiens [Rautavuoma 2002]
- LH cDNA with GGT activity is cloned and expressed in Escherichia coli BL21 (DE3) pLysS, a single gene codes for LH, GGT and GT activities; Caenorhabditis elegans [Wang 2002b]
- LH cDNA with GGT activity is expressed in Escherichia coli XL1-Blue, cDNA sequence of GGT/LH; Caenorhabditis elegans [Wang 2002a]
- LH3 cDNA with GGT activity is cloned and expressed in Sf9 insect cells and in Escherichia coli XL1-Blue; Homo sapiens [Wang 2002a, Wang 2002b]
- LH3-V5/His fusion protein is expressed in HEK-293 cells; Mus musculus [Sricholpech 2012]
- overexpression in HT-1080 cells, expression of fragments in Escherichia coli; Homo sapiens [Wang 2009]
- Plod3 gene encoding LH3/GGT is cloned and sequenced, gene structure and regulation, localized on chromosome 5; Mus musculus [Ruotsalainen 2001]

Purification:
- 100fold; Cavia porcellus [Bosmann 1968]
- 12fold; Rattus norvegicus [Chang 1982]
- 14600fold; Gallus gallus [Myllylä 1977]
- 20fold; Homo sapiens [Barber 1971]
- 3110fold; Gallus gallus [Anttinen 1976]
- 39800fold from embryo; Gallus gallus [Kivirikko 1982, Anttinen 1978]
- 5000fold; Gallus gallus [Risteli 1976]
- 50fold; Bos taurus [Henkel 1975]
- 5400fold from plasma, 4400fold from blood platelets; Homo sapiens [Leunis 1980]
- 80fold: soluble enzyme; Homo sapiens [Smith 1977]
- affinity chromatography; Gallus gallus [Risteli 1976, Anttinen 1978, Anttinen 1976, Myllylä 1977]
- His-tagged recombinant LH3/GGT/GT and N-terminal 30kDa fragment A of LH3 with GGT activity expressed in High Five insect cells; Homo sapiens [Rautavuoma 2002]
- His-tagged recombinant LH3/GGT/GT protein expressed in Escherichia coli; Homo sapiens [Wang 2002b]
- LH3-V5/His fusion protein is purified using nickel-nitrilotriacetic acid-agarose resin column chromatography; Mus musculus [Sricholpech 2012]
- Ni-NTA-agarose; Homo sapiens [Wang 2009]
- over 2000fold from whole embryo, 160fold from embryo cartilage; Gallus gallus [Myllylä 1976]
- partial; Rattus norvegicus, Bos taurus, Homo sapiens, Gallus gallus [Kivirikko 1982, Carnicero 1981, Risteli 1976, Myllylä 1975, Bortolato 1992, Bortolato 1991, Myllylä 1976, Henkel 1975, Wang 2002b]
- partial, His-tagged recombinant LH/GGT/GT protein expressed in Escherichia coli; Caenorhabditis elegans [Wang 2002b]
- skin, partial, solubilized with Triton X-100; Cavia porcellus [Kivirikko 1982, Bosmann 1968]
- solubilized with 0.5 M NaCl, 2 M urea increases solubilization rate; Gallus gallus [Myllylä 1977]
- solubilized with CHAPS, Brij-35; Gallus gallus [Bortolato 1991]
- solubilized with Nonidet P-40; Gallus gallus [Bortolato 1992, Bortolato 1991, Myllylä 1977]
- solubilized with Triton X-100; Homo sapiens, Gallus gallus [Carnicero 1981, Bortolato 1991, Myllylä 1976, Myllylä 1977]

Names used:
- GGT activity is associated with lysyl hydroxylase isoform 3, LH3, EC 1.14.11.4; Homo sapiens [Rautavuoma 2002, Wang 2002a, Wang 2002b]
- GGT activity is associated with lysyl hydroxylase, LH; Caenorhabditis elegans [Wang 2002a, Wang 2002b]
- cf. EC 2.4.1.50; Homo sapiens, Caenorhabditis elegans [Wang 2002a, Wang 2002b]
- galactosylhydroxylysine glucosyltransferase; Mus musculus [Salo 2006]
- galactosylhydroxylysyl glucosyltransferase; Mus musculus [Ruotsalainen 2006]
- LH3; Mus musculus, Homo sapiens, Takifugu rubripes [Sricholpech 2012, Wang 2012, Tsukamoto 2013, Dayer 2015, Watt 2015, Risteli 2014, Scietti 2018]
- LH3/PLOD3; Homo sapiens [Scietti 2018]
- lysyl hydroxylase; Homo sapiens [Wang 2012]
- lysyl hydroxylase 3; Homo sapiens, Takifugu rubripes [Sricholpech 2012, Tsukamoto 2013, Watt 2015]
- lysyl hydroxylase 3 ((LH3) is a multifunctional enzyme possessing lysyl hydroxylase (LH), hydroxylysyl galactosyltransferase (GT) and galactosylhydroxylysyl glucosyltransferase (GGT) activities in vitro); Mus musculus [Ruotsalainen 2006]
- lysyl hydroxylase 3 (a multifunctional collagen-modifying enzyme possessing lysyl hydroxylase, hydroxylysine galactosyltransferase, and galactosylhydroxylysine-glucosyltransferase activities); Mus musculus [Sricholpech 2012]
- lysyl hydroxylase 3 (a multifunctional protein with lysyl hydroxylase, collagen galactosyltransferase and glucosyltransferase activities); Homo sapiens [Risteli 2014]
- lysyl hydroxylase 3 (multifunctional enzyme that possesses galactosylhydroxylysine glucosyltransferase activity); Mus musculus [Salo 2006]
- More cf. EC 2.4.1.50; Mus musculus [Ruotsalainen 2001]
- More GGT activity is associated with lysyl hydroxylase isoform 3, LH3, EC 1.14.11.4; Mus musculus [Ruotsalainen 2001]
- multifunctional procollagen lysine hydroxylase and glycosyltransferase; Homo sapiens [Scietti 2018]
- PLOD3; Mus musculus, Homo sapiens [Sricholpech 2012, Watt 2015, Scietti 2018]

References:
[Kivirikko 1982] Kivirikko, K.I.; Myllylä, R. Posttranslational enzymes in the biosynthesis of collagen: intracellular enzymes (1982), Methods Enzymol., 82, 245-304.
[Rautavuoma 2002] Rautavuoma, K.; Takaluoma, K.; Passoja, K.; Pirskanen, A.; Kvist, A.P.; Kivirikko, K.I.; Myllyharju, J. Characterization of three fragments that constitute the monomers of the human lysyl hydroxylase isoenzymes 1-3: The 30-kDa N-terminal fragment is not required for lysyl hydroxylase activity (2002), J. Biol. Chem., 277, 23084-23091.
[Wang 2002a] Wang, C.; Risteli, M.; Heikkinen, J.; Hussa, A.K.; Uitto, L.; Myllyla, R. Identification of amino acids important for the catalytic activity of the collagen glucosyltransferase associated with the multifunctional lysyl hydroxylase 3 (LH3) (2002), J. Biol. Chem., 277, 18568-18573.
[Carnicero 1981] Carnicero, H.H.; Adamany, A.M.; Englard, S. Collagen glucosyl- and galactosyltransferases of cultured human fetal lung fibroblasts (1981), Arch. Biochem. Biophys., 210, 678-690.
[Risteli 1976] Risteli, L.; Myllylä, R.; Kivirikko, K.I. Affinity chromatography of collagen glycosyltransferases on collagen linked to agarose (1976), Eur. J. Biochem., 67, 197-202.
[Myllylä 1975] Myllylä, R.; Risteli, L.; Kivirikko, K.I. Assay of collagen-galactosyltransferase and collagen-glucosyltransferase activities and preliminary characterization of enzymic reactions with transferases from chick-embryo cartilage (1975), Eur. J. Biochem., 52, 401-410.
[Bosmann 1968] Bosmann, H.B.; Eylar, E.H. Attachment of carbohydrate to collagen. Isolation, purification and properties of the glucosyl transferase (1968), Biochem. Biophys. Res. Commun., 30, 89-94.
[Bortolato 1992] Bortolato, M.; Radisson, J.; Azzar, G.; Got, R. Studies on the mechanism of different collagen glucosyltransferase reactions (Golgi apparatus, smooth endoplasmic reticulum, rough endoplasmic reticulum) in chick embryo liver (1992), Int. J. Biochem., 24, 243-248.
[Bortolato 1991] Bortolato, M.; Azzar, G.; Farjanel, J.; Got, R. Solubilization of UDP-glucose collagen glucosyltransferase activities from chick embryo liver: Golgi apparatus, smooth and rough endoplasmic reticulum (1991), Int. J. Biochem., 23, 897-900.
[Chang 1982] Chang, A.Y.; Noble, R.E. Carminic acid, a non-competitive inhibitor of kidney UDP-glucose:galactosylhydroxylysine-collagen glucosyltransferase (1982), Int. J. Biochem., 14, 691-694.
[Myllylä 1976] Myllylä, R.; Risteli, L.; Kivirikko, K.I. Collagen glucosyltransferase. Partial purification and characterization of the enzyme from whole chick embryos and chick-embryo cartilage (1976), Eur. J. Biochem., 61, 59-67.
[Henkel 1975] Henkel, W.; Buddecke, E. Purification and properties of UDP-glucose galactosylhydroxylysine collagen glucosyltransferase (EC 2.4.1.?) from bovine arterial tissue (1975), Hoppe-Seyler's Z. Physiol. Chem., 356, 921-928.
[Anttinen 1978] Anttinen, H.; Myllylä, R.; Kivirikko, K.I. Further characterization of galactosylhydroxylysyl glucosyltransferase from chick embryos. Amino acid composition and acceptor specificity (1978), Biochem. J., 175, 737-742.
[Myllylä 1979] Myllylä, R.; Anttinen, H.; Kivirikko, K.I. Metal activation of galactosylhydroxylysyl glucosyltransferase, an intracellular enzyme of collagen biosynthesis (1979), Eur. J. Biochem., 101, 261-269.
[Anttinen 1976] Anttinen, H.; Kivirikko, K.I. Affinity chromatography of collagen glucosyltransferase on a UDP-glucose derivative coupled to agarose (1976), Biochim. Biophys. Acta, 429, 750-758.
[Myllylä 1977] Myllylä, R.; Anttinen, H.; Risteli, L.; Kivirikko, K.I. Isolation of collagen glucosyltransferase as a homogeneous protein from chick embryos (1977), Biochim. Biophys. Acta, 480, 113-121.
[Barber 1971] Barber, A.J.; Jamieson, G.A. Platelet collagen adhesion characterization of collagen glucosyltransferase of plasma membranes of human blood platelets (1971), Biochim. Biophys. Acta, 252, 533-545.
[Leunis 1980] Leunis, J.C.; Smith, D.F.; Nwokoro, N.; Fishback, B.L.; Wu, C.; Jamieson, G.A. The distribution of collagen:glucosyltransferase in human blood cells and plasma (1980), Biochim. Biophys. Acta, 611, 79-86.
[Smith 1977] Smith, D.F.; Wu, C.; Jamieson, G.A. Characterization of human platelet UDPglucose-collagen glucosyltransferase using a new rapid assay (1977), Biochim. Biophys. Acta, 483, 263-278.
[Wang 2002b] Wang, C.; Luosujärvi, H.; Heikkinen, J.; Risteli, M.; Uitto, L.; Myllylä, R. The third activity for lysyl hydroxylase 3: galactosylation of hydroxylysyl residues in collagens in vitro (2002), Matrix Biol., 21, 559-566.
[Ruotsalainen 2001] Ruotsalainen, H.; Vanhatupa, S.; Tampio, M.; Sipilä, L.; Valtavaara, M.; Myllylä, R. Complete genomic structure of mouse lysyl hydroxylase 2 and lysyl hydroxylase 3/collagen glucosyltransferase (2001), Matrix Biol., 20, 137-146.
[Ruotsalainen 2006] Ruotsalainen, H.; Sipilae, L.; Vapola, M.; Sormunen, R.; Salo, A.M.; Uitto, L.; Mercer, D.K.; Robins, S.P.; Risteli, M.; Aszodi, A.; Faessler, R.; Myllylae, R. Glycosylation catalyzed by lysyl hydroxylase 3 is essential for basement membranes (2006), J. Cell Sci., 119, 625-635.
[Salo 2006] Salo, A.M.; Wang, C.; Sipilae, L.; Sormunen, R.; Vapola, M.; Kervinen, P.; Ruotsalainen, H.; Heikkinen, J.; Myllylae, R. Lysyl hydroxylase 3 (LH3) modifies proteins in the extracellular space, a novel mechanism for matrix remodeling (2006), J. Cell. Physiol., 207, 644-653.
[Wang 2009] Wang, C.; Kovanen, V.; Raudasoja, P.; Eskelinen, S.; Pospiech, H.; Myllylae, R. The glycosyltransferase activities of lysyl hydroxylase 3 (LH3) in the extracellular space are important for cell growth and viability (2009), J. Cell. Mol. Med., 13, 508-521.
[Sricholpech 2012] Sricholpech, M.; Perdivara, I.; Yokoyama, M.; Nagaoka, H.; Terajima, M.; Tomer, K.B.; Yamauchi, M. Lysyl hydroxylase 3-mediated glucosylation in type I collagen: molecular loci and biological significance (2012), J. Biol. Chem., 287, 22998-23009.
[Wang 2012] Wang, C.; Ristiluoma, M.M.; Salo, A.M.; Eskelinen, S.; Myllylae, R. Lysyl hydroxylase 3 is secreted from cells by two pathways (2012), J. Cell. Physiol., 227, 668-675.
[Tsukamoto 2013] Tsukamoto, H.; Yokoyama, Y.; Suzuki, T.; Mizuta, S.; Yoshinaka, R.; Akahane, Y. Cloning and expression of cDNA encoding lysyl hydroxylase 1, 2 and 3 in tiger puffer Takifugu rubripes (2013), Comp. Biochem. Physiol. B, 166, 123-132.
[Dayer 2015] Dayer, C.; Stamenkovic, I. Recruitment of matrix metalloproteinase-9 (MMP-9) to the fibroblast cell surface by lysyl hydroxylase 3 (lh3) triggers transforming growth factor-beta (TGF-beta) activation and fibroblast differentiation (2015), J. Biol. Chem., 290, 13763-13778.
[Watt 2015] Watt, S.A.; Dayal, J.H.; Wright, S.; Riddle, M.; Pourreyron, C.; McMillan, J.R.; Kimble, R.M.; Prisco, M.; Gartner, U.; Warbrick, E.; McLean, W.H.; Leigh, I.M.; McGrath, J.A.; Salas-Alanis, J.C.; Tolar, J.; South, A.P. Lysyl hydroxylase 3 localizes to epidermal basement membrane and is reduced in patients with recessive dystrophic epidermolysis bullosa (2015), PLoS ONE, 10, e0137639.
[Risteli 2014] Risteli, M.; Ruotsalainen, H.; Bergmann, U.; Venkatraman Girija, U.; Wallis, R.; Myllylae, R. Lysyl hydroxylase 3 modifies lysine residues to facilitate oligomerization of mannan-binding lectin (2014), PLoS ONE, 9, e113498.
[Scietti 2018] Scietti, L.; Chiapparino, A.; De Giorgi, F.; Fumagalli, M.; Khoriauli, L.; Nergadze, S.; Basu, S.; Olieric, V.; Cucca, L.; Banushi, B.; Profumo, A.; Giulotto, E.; Gissen, P.; Forneris, F. Molecular architecture of the multifunctional collagen lysyl hydroxylase and glycosyltransferase LH3 (2018), Nat. Commun., 9, 3163 .